CDP-diacylglycerol biosynthesis I

Source: MetaCyc pathway diagram

Identifier: PWY-5667

Processes:
1. H+ + DHAP + NAD(P)H => NAD(P)+ + sn-glycerol 3-phosphate
   catalysed by: GpsA
2. sn-glycerol 3-phosphate + an acyl-CoA => a 1-acyl-sn-glycerol 3-phosphate + coenzyme A
   catalysed by: PlsB [plasma membrane] (needs or is activated by Mg2+ [plasma membrane], spermidine [plasma membrane]) (inhibited by ethyleneglycol phosphate [plasma membrane], phenylglyoxal [plasma membrane], 1,3-propanediol-P [plasma membrane], diacetyl [plasma membrane], DHAP [plasma membrane], holo-[acyl-carrier protein] [plasma membrane], phosphate [plasma membrane], coenzyme A [plasma membrane], L-glyceraldehyde 3-phosphate [plasma membrane], 3,4,-dihydroxybutylphosphonate [plasma membrane], DL-glyceraldehyde 3-phosphate [plasma membrane]); At1g02390; YBL011W; YKR067W; glycerol-3-phosphate O-acyltransferase
3. a 1-acyl-sn-glycerol 3-phosphate + an acyl-CoA => a 1,2-diacyl-sn-glycerol 3-phosphate + coenzyme A
   catalysed by: 1-acyl-sn-glycerol-3-phosphate acyltransferase gamma; 1-acyl-sn-glycerol-3-phosphate acyltransferase delta; 1-acyl-sn-glycerol-3-phosphate acyltransferase epsilon [membrane]; YDL052C; lysophosphatidate acyltransferase; LAT2; LAT1; 1-acyl-sn-glycerol-3-phosphate acyltransferase alpha [endoplasmic reticulum membrane]; 1-acyl-sn-glycerol-3-phosphate acyltransferase beta [membrane]; PlsC [plasma membrane]
4. a 1,2-diacyl-sn-glycerol 3-phosphate + H+ + CTP => a CDP-diacylglycerol + diphosphate
   catalysed by: phosphatidate cytidylyltransferase / phytol kinase [chloroplast membrane]; CdsA; CDP-diacylglycerol synthase [membrane]; CDS 2 [mitochondrial inner membrane]; CdsA [plasma membrane]; CDS 1 [membrane]; CDP-diacylglycerol synthase [mitochondrial inner membrane]
